Candidate Homo sapiens genes, from OCR of the figure and alias matching: AKT2, CXCL8, CXCL1, AKT1, CXCL3, CXCL6, SELP, CXCL2, PPBP, CXCL14, BSG, AKT3, CXCL12, CXCL9, PF4, CXCL13, CXCL10, PI3, CXCL11, CXCL5

Caption: CyPA is able to activate platelets by binding to EMMPRIN. CyPA binding to EMMPRIN activates the PI3 kinase/Akt pathway and induces α-granule degranulation and thus surface expression of CD62P. Additionally, the interaction of CyPA and EMMPRIN induces the expression of the chemokine SDF1α.
Paper: Extracellular Matrix Metalloproteinase Inducer EMMPRIN (CD147) in Cardiovascular Disease. Saskia N. I. von Ungern-Sternberg, et al. Int J Mol Sci. 2018 Feb;19(2):507. PMC5855729, F1
Pathway figure: CyPA is able to activate platelets by binding to EMMPRIN
